Organism: Methylobacterium nodulans (strain LMG 21967 / CNCM I-2342 / ORS 2060)

Member: UDP-3-O-acylglucosamine N-acyltransferase, gene lpxD (Mnod_1530), UniProt B8INJ6, EC 2.3.1.191
  a UDP-3-O-[(3R)-3-hydroxyacyl]-alpha-D-glucosamine + a (3R)-hydroxyacyl-[ACP] = a UDP-2-N,3-O-bis[(3R)-3-hydroxyacyl]-alpha-D-glucosamine + holo-[ACP] + H(+) [RHEA:53836]
  Evidence for the pathway: by sequence model

Pathway: LPS lipid A biosynthesis (bacterial outer membrane biogenesis) in Methylobacterium nodulans (strain LMG 21967 / CNCM I-2342 / ORS 2060).
